MNXR196476: rhomboid protease

Reaction: cleaved type-1 transmembrane proteins (MNXM16749) = Type-1-transmemberane-domains (MNXM22297) + H2O (WATER)
Not balanced or not checked.
Compounds:
- cleaved type-1 transmembrane proteins (MNXM16749; metacycM:Cleaved-type-1-transmembrane-domains)
- Type-1-transmemberane-domains (MNXM22297; seedM:cpd28287)
- H2O (WATER; mnx:WATER), H2O, charge 0, SMILES [H]O[H]
EC numbers: 3.4.21.105 (rhomboid protease)

The same reaction in each source database:
- ModelSEED rxn47253: H2O + Type-1-transmemberane-domains = Cleaved-type-1-transmembrane-domains
